phenylalanine ammonia lyase (phenylalanine ammonia lyase 1, PAL1, UniProt P35510)

Organism: Arabidopsis thaliana
EC: 4.3.1.24

Function
Phenylalanine ammonia lyase (PAL) 1, located in the cytosol, is the first enzyme in the subpathway that synthesizes 4-coumarate from L-phenylalanine in flavonoid biosynthesis. PAL catalyzes the conversion of L-phenylalanine to trans-cinnamate and ammonium. In Arabidopsis thaliana, PAL is encoded by four differentially expressed genes (PAL1, PAL2, PAL3, PAL4).

Reactions catalysed
L-Phenylalanine => trans-Cinnamic acid + Ammonium
L-Phenylalanine => trans-Cinnamic acid + Ammonia